MNXR164839: reaction in the MetaNetX namespace

Reaction: 2 holo [BryP acyl-carrier protein] + 2 CO2 + NADP(+) + 5-hydroxy-8-[(4Z)-4-(2-methoxy-2-oxoethylidene)-6-[(1E,6E)-8-methoxy-3,3-dimethyl-4,8-dioxo-6-[(2S,4R,5R)-2,4,5-trihydroxyhexyl]octa-1,6-dien-1-yl]oxan-2-yl]-6,6-dimethyl-3,7-dioxooctanoyl-[BryC PKS] = 2 malonyl-[BryP acyl-carrier protein] + 3 H(+) + NADPH + 4-[(4Z)-4-(2-methoxy-2-oxoethylidene)-6-[(1E,6E)-8-methoxy-3,3-dimethyl-4,8-dioxo-6-[(2S,4R,5R)-2,4,5-trihydroxyhexyl]octa-1,6-dien-1-yl]oxan-2-yl]-2,2-dimethyl-3-oxobutanoyl-[BryC PKS]
Mass and charge balanced.
Compounds:
- holo [BryP acyl-carrier protein] (MNXM1089688; metacycM:BryP-ACP), C14H25N3O8PS*2, charge -1, SMILES [*]N[C@@H](COP(=O)([O-])OCC(C)(C)[C@@H](O)C(=O)NCCC(=O)NCCS)C([*])=O
- CO2 (MNXM13; chebi:16526), CO2, charge 0, SMILES O=C=O
- NADP(+) (MNXM5; chebi:58349), C21H25N7O17P3, charge -3, SMILES NC(=O)C1=CC=C[N+]([C@@H]2O[C@H](COP(=O)([O-])OP(=O)([O-])OC[C@H]3O[C@@H](N4C=NC5=C4N=CN=C5N)[C@H](OP(=O)([O-])[O-])[C@@H]3O)[C@@H](O)[C@H]2O)=C1
- 5-hydroxy-8-[(4Z)-4-(2-methoxy-2-oxoethylidene)-6-[(1E,6E)-8-methoxy-3,3-dimethyl-4,8-dioxo-6-[(2S,4R,5R)-2,4,5-trihydroxyhexyl]octa-1,6-dien-1-yl]oxan-2-yl]-6,6-dimethyl-3,7-dioxooctanoyl-[BryC PKS] (MNXM744024; metacycM:Pyran-Intermediate-2-BryC-PKS), C49H75N3O21PS*2, charge -1, SMILES [*]N[C@@H](COP(=O)([O-])OCC(C)(C)[C@@H](O)C(=O)NCCC(=O)NCCSC(=O)CC(=O)C[C@H](O)C(C)(C)C(=O)CC1C/C(=C/C(=O)OC)CC(/C=C/C(C)(C)C(=O)C/C(=C/C(=O)OC)C[C@H](O)C[C@@H](O)[C@@H](C)O)O1)C([*])=O
- malonyl-[BryP acyl-carrier protein] (MNXM1089781; metacycM:Malonyl-BryP-ACP), C17H26N3O11PS*2, charge -2, SMILES [*]N[C@@H](COP(=O)([O-])OCC(C)(C)[C@@H](O)C(=O)NCCC(=O)NCCSC(=O)CC(=O)[O-])C([*])=O
- H(+) (MNXM1; mnx:PROTON), H, charge 1, SMILES [H+]
- NADPH (MNXM738702; chebi:57783), C21H26N7O17P3, charge -4, SMILES NC(=O)C1=CN([C@@H]2O[C@H](COP(=O)([O-])OP(=O)([O-])OC[C@H]3O[C@@H](N4C=NC5=C4N=CN=C5N)[C@H](OP(=O)([O-])[O-])[C@@H]3O)[C@@H](O)[C@H]2O)C=CC1
- 4-[(4Z)-4-(2-methoxy-2-oxoethylidene)-6-[(1E,6E)-8-methoxy-3,3-dimethyl-4,8-dioxo-6-[(2S,4R,5R)-2,4,5-trihydroxyhexyl]octa-1,6-dien-1-yl]oxan-2-yl]-2,2-dimethyl-3-oxobutanoyl-[BryC PKS] (MNXM744023; metacycM:Pyran-Intermediate-1-BryC-PKS), C45H69N3O19PS*2, charge -1, SMILES [*]N[C@@H](COP(=O)([O-])OCC(C)(C)[C@@H](O)C(=O)NCCC(=O)NCCSC(=O)C(C)(C)C(=O)CC1C/C(=C/C(=O)OC)CC(/C=C/C(C)(C)C(=O)C/C(=C/C(=O)OC)C[C@H](O)C[C@@H](O)[C@@H](C)O)O1)C([*])=O
EC numbers: 2.3.1

The same reaction in each source database:
- MetaCyc RXN-20475: 2 malonyl-[BryP acyl-carrier protein] + 4-[(4Z)-4-(2-methoxy-2-oxoethylidene)-6-[(1E,6E)-8-methoxy-3,3-dimethyl-4,8-dioxo-6-[(2S,4R,5R)-2,4,5-trihydroxyhexyl]octa-1,6-dien-1-yl]oxan-2-yl]-2,2-dimethyl-3-oxobutanoyl-[BryC PKS] + NADPH + 3 H+ => 5-hydroxy-8-[(4Z)-4-(2-methoxy-2-oxoethylidene)-6-[(1E,6E)-8-methoxy-3,3-dimethyl-4,8-dioxo-6-[(2S,4R,5R)-2,4,5-trihydroxyhexyl]octa-1,6-dien-1-yl]oxan-2-yl]-6,6-dimethyl-3,7-dioxooctanoyl-[BryC PKS] + 2 CO2 + 2 holo [BryP acyl-carrier protein] + NADP+
